Pathway: L-homocysteine biosynthesis
Organism: Rhizobium leguminosarum bv. trifolii (strain WSM2304)

Class: Amino-acid biosynthesis

Sub-pathway: L-homocysteine from S-adenosyl-L-homocysteine
Step 1 of 1: Adenosylhomocysteinase, gene ahcY (Rleg2_3964), UniProt B5ZV80, EC 3.13.2.1
  S-adenosyl-L-homocysteine + H2O = L-homocysteine + adenosine [RHEA:21708]
  Cofactors: NAD(+)
  Location: Cytoplasm
  Function: May play a key role in the regulation of the intracellular concentration of adenosylhomocysteine.
  Evidence for the pathway: by sequence model
